Organism: Homo sapiens
Source: PhosphoSitePlus regulatory sites

Modified sites with a known effect (3):
- S70 phosphorylation: LEKFQDDsSIESVVE | function: molecular association, regulation; intracellular localization | process: cell cycle regulation; carcinogenesis, induced | protein binding: TOPBP1 (disrupted) | PMID 35768646
- S71 phosphorylation: EKFQDDSsIESVVED | function: molecular association, regulation; intracellular localization | process: cell cycle regulation; carcinogenesis, induced | protein binding: TOPBP1 (disrupted) | PMID 35768646
- S74 phosphorylation: QDDSSIEsVVEDLAK | function: molecular association, regulation; intracellular localization | process: cell cycle regulation; carcinogenesis, induced | protein binding: TOPBP1 (disrupted) | PMID 35768646

Protein: OTUD6A (OTU deubiquitinase 6A)
Protein type: DEUBIQUITINASE; EC 3.4.19.12; Ubiquitin-specific protease
UniProt: Q7L8S5
